L-arginine biosynthesis in Campylobacter jejuni (strain RM1221)

Class: Amino-acid biosynthesis

Sub-pathway: L-arginine from L-ornithine and carbamoyl phosphate
Step 1 of 3: Ornithine carbamoyltransferase, gene argF (CJE1074), UniProt Q5HUG8, EC 2.1.3.3
  carbamoyl phosphate + L-ornithine = L-citrulline + phosphate + H(+) [RHEA:19513]
  Location: Cytoplasm
  Function: Reversibly catalyzes the transfer of the carbamoyl group from carbamoyl phosphate (CP) to the N(epsilon) atom of ornithine (ORN) to produce L-citrulline.
  Evidence for the pathway: by sequence model
Step 2 of 3: Argininosuccinate synthase, gene argG (CJE0767), UniProt Q5HVA9, EC 6.3.4.5
  L-citrulline + L-aspartate + ATP = 2-(N(omega)-L-arginino)succinate + AMP + diphosphate + H(+) [RHEA:10932]
  Location: Cytoplasm
  Evidence for the pathway: by sequence model
Step 3 of 3: Argininosuccinate lyase, gene argH (CJE1009), UniProt Q5HUM8, EC 4.3.2.1
  2-(N(omega)-L-arginino)succinate = fumarate + L-arginine [RHEA:24020]
  Location: Cytoplasm
  Evidence for the pathway: by sequence model

Sub-pathway: N(2)-acetyl-L-ornithine from L-glutamate
Step 2 of 4: Acetylglutamate kinase, gene argB (CJE0277), UniProt Q5HWN6, EC 2.7.2.8
  N-acetyl-L-glutamate + ATP = N-acetyl-L-glutamyl 5-phosphate + ADP [RHEA:14629]
  Location: Cytoplasm
  Evidence for the pathway: by sequence model
Step 3 of 4: N-acetyl-gamma-glutamyl-phosphate reductase, gene argC (CJE0275), UniProt Q5HWN8, EC 1.2.1.38
  N-acetyl-L-glutamate 5-semialdehyde + phosphate + NADP(+) = N-acetyl-L-glutamyl 5-phosphate + NADPH + H(+) [RHEA:21588]
  Location: Cytoplasm
  Function: Catalyzes the NADPH-dependent reduction of N-acetyl-5-glutamyl phosphate to yield N-acetyl-L-glutamate 5-semialdehyde.
  Evidence for the pathway: by sequence model
